Soluble ACE2-mediated cell entry of SARS-CoV-2
Homo sapiens pathway, WikiPathways WP5076
Classified as: viral infectious disease; endocytosis pathway; COVID-19; severe acute respiratory syndrome

ACE2 is a regulator of the renin-angiotensin system. To perform this function, ACE2 is transported to the cell surface, where it is cleaved by disintegrin and ADAM17 to produce an enzymatically active soluble form of ACE2. This soluble form retains the SARS-CoV-2 binding site. SARS-CoV-2 bound to either soluble ACE2 or soluble ACE2 and vasopressin then uses receptor-mediated endocytosis by through either AT1 or AVPR1B, respectively. 

This figure is based on the graphical abstract from Yeung et al.00283-X).

Steps of the pathway (the order is not curated; it follows the arrows of the diagram):
1. SARS-CoV-2 (S1) leads to SARS-CoV-2 (S1, sACE2) (promoted by sACE2)
2. SARS-CoV-2 (S1, sACE2) leads to AGTR1
3. AGTR1 leads to SARS-CoV-2 (S1, sACE2)
4. SARS-CoV-2 -- S1
5. S1 + Vasopressin leads to SARS-CoV-2 (Vasopressin, sACE2, S1) (promoted by sACE2)
6. SARS-CoV-2 (Vasopressin, sACE2, S1) leads to AVPR1B
7. AVPR1B leads to SARS-CoV-2 (Vasopressin, sACE2, S1)
8. ACE2 leads to sACE2 (catalysed by ADAM17)
9. SARS-CoV-2 -- S1 [vesicle]

Gene products (4): ACE2, ADAM17, AGTR1, AVPR1B

Small molecules: Vasopressin (HMDB01980)

Diagram labels: Receptor-mediated endocytosis
References:
- Yeung ML et al. (2021) Soluble ACE2-mediated cell entry of SARS-CoV-2 via interaction with proteins related to the renin-angiotensin system. Cell. PMID 33713620